Simplified ergosterol biosynthesis pathway in T
Advances in preclinical approaches to Chagas disease drug discovery. Fernando Villalta, et al. Expert Opin Drug Discov. 2019 Nov;14(11):1161-1174. PMC6779130, F1

Blocking bars (red color) refer to the inhibitors listed in . that block critical enzymes (blue color) of the ergosterol pathway.

Automatic matches of the figure's words to Homo sapiens gene names (unchecked): CYP51A1, LSS
